19-hydroxycucurbitadienol 25-hydroxylase
KEGG ortholog K25487
Symbol: CYP81Q58
EC: 1.14.14.-

[Reactions catalysed]
- 19-Hydroxycucurbitadienol + [Reduced NADPH---hemoprotein reductase] + Oxygen <=> 19,25-Dihydroxycucurbitadienol + [Oxidized NADPH---hemoprotein reductase] + H2O (R12834)

[Pathways]
- Biosynthesis of various alkaloids (map00996)
- Biosynthesis of secondary metabolites (map01110)

[Functional classification]
- KEGG Orthology (KO) > Brite Hierarchies > Protein families: metabolism > Cytochrome P450
- Cytochrome P450 > Cytochrome P450, plant type > CYP81 family

[References]
- Zhou Y et al. Convergence and divergence of bitterness biosynthesis and regulation in Cucurbitaceae. Nat Plants 2:16183 (2016) doi:10.1038/nplants.2016.183
